Reaction: PMF (MNXM01) [side 1] + 3-Methylbutanoic acid (MNXM1137663) [side 1] = PMF (MNXM01) [side 2] + 3-Methylbutanoic acid (MNXM1137663) [side 2]
Mass and charge balanced. Transport between compartments.
Compounds:
- PMF (MNXM01; mnx:PMF), H, charge 1, SMILES [H+]
- 3-Methylbutanoic acid (MNXM1137663; biggM:3mb)

The same reaction in each source database:
- BiGG: H+ [cytosol] + 3-Methylbutanoic acid [cytosol] = H+ [periplasm] + 3-Methylbutanoic acid [periplasm]

Names: H+/Isovalerate symport (periplasm)

Source identifiers: BiGG 3MBt2pp
MetaNetX MNXR94916
